A KEGG ortholog group

Functional classification
- KEGG Orthology (KO) > Brite Hierarchies > Protein families: signaling and cellular processes > Secretion system
- Secretion system > Chaperone-usher system > P pilus assembly protein

Name of this ortholog: chaperone protein PapD
KEGG ortholog K12519
Symbol: papD

Genes in model organisms
- Escherichia coli K-12 MG1655: yfcS

References
- Remaut H et al. Fiber formation across the bacterial outer membrane by the chaperone/usher pathway. Cell 133:640-52 (2008) doi:10.1016/j.cell.2008.03.033
